MNXR191830: hexokinase

Reaction: 2-Deoxy-D-glucose + H(+) + ATP = ADP + 2-deoxy-D-glucose 6-phosphate
Mass and charge balanced.
Compounds:
- 2-Deoxy-D-glucose (MNXM1364319; sabiorkM:1609), C6H12O5, charge 0, SMILES OC[C@H]1O[C@@H](O)C[C@@H](O)[C@@H]1O
- H(+) (MNXM1; mnx:PROTON), H, charge 1, SMILES [H+]
- ATP (MNXM3; chebi:30616), C10H12N5O13P3, charge -4, SMILES NC1=NC=NC2=C1N=CN2[C@@H]1O[C@H](COP(=O)([O-])OP(=O)([O-])OP(=O)([O-])[O-])[C@@H](O)[C@H]1O
- ADP (MNXM40333; chebi:456216), C10H12N5O10P2, charge -3, SMILES NC1=NC=NC2=C1N=CN2[C@@H]1O[C@H](COP(=O)([O-])OP(=O)([O-])[O-])[C@@H](O)[C@H]1O
- 2-deoxy-D-glucose 6-phosphate (MNXM730536; chebi:16043), C6H13O8P, charge 0, SMILES O=CC[C@@H](O)[C@H](O)[C@H](O)COP(=O)(O)O
EC numbers: 2.7.1.1 (hexokinase); 2.7.1.2 (glucokinase); 2.7.1.55 (allose kinase)

The same reaction in each source database:
- SABIO-RK 6641: ATP + 2-Deoxy-D-glucose = ADP + 2-Deoxy-D-glucose 6-phosphate
